Relations of Homo sapiens SNORD53 in Comparative Toxicogenomics Database, through Pathway Commons

SNORD53 is affected by (-)-epigallocatechin 3-gallate [PMID 22079256]; Lactic Acid [PMID 30851411]; bisphenol A [PMID 29275510]; potassium chromate [PMID 22079256]; sodium fluoride [PMID 26339601]; versicolorin A [PMID 32106047].